Organism: Bacillus subtilis subsp. subtilis str. 168
Source: RegPrecise 3
Regulator type: RNA regulatory element
Size: 1 genes in 1 operons
Method: comparative genomics reconstruction; positions are relative to the first gene's start codon

Regulated operons:
- alaS. Element: CGAATCTCGAGTGAC... at -288 (score 82.1). Genes: alaS (BSU27410): Alanyl-tRNA synthetase (EC 6.1.1.7).

Regulon: T-box(Ala) regulon
Biological process: Amino acid metabolism
Effector: Ala-tRNA
Regulator family: RF00230
Regulog: T-box(Ala) - Bacillales
